MNXR170848: 3-oxoisoapionate-4-phosphate transcarboxylase/glycolylhydrolase (3-phospho-D-glycerate-forming)

Reaction: H(+) + glycolate + (2R)-3-phosphoglycerate = 3-oxoisoapionate 4-phosphate + H2O
Mass and charge balanced.
EC numbers: 3.7.1.28 (3-oxoisoapionate-4-phosphate transcarboxylase/hydrolase)

The same reaction in each source database:
- KEGG R12802 (3-oxoisoapionate-4-phosphate transcarboxylase/glycolylhydrolase (3-phospho-D-glycerate-forming)): 3-Oxoisoapionate 4-phosphate + H2O <=> Glycolate + 3-Phospho-D-glycerate
- MetaCyc RXN-20936: 3-oxoisoapionate 4-phosphate + H2O => glycolate + 3-phospho-D-glycerate + H+
- Rhea 57076: 3-oxoisoapionate 4-phosphate + H2O = (2R)-3-phosphoglycerate + glycolate + H(+)
